SBML model, repository COVID-19-Causal-Reasoning/CovidPathways: Apoptosis_qual


Species
- FAS/FASL_complex: symbol csa2; levels 0-1
- BIM/BAD/PUMA_complex: symbol csa3; levels 0-1
- Apoptosome_complex: symbol csa5; levels 0-1
- TNFA/TNFR1_complex: symbol csa1; levels 0-1
- BCL2/BCL-XL/MCL1_complex: symbol csa4; levels 0-1
- TRADD/FADD_complex: symbol csa6; levels 0-1
- TNFR1: symbol sa4; levels 0-1; fixed
- FAS: symbol sa5; levels 0-1; fixed
- FADD: symbol sa10; levels 0-1
- CASP8: symbol sa14; levels 0-1
- CASP3: symbol sa17; levels 0-1
- CASP9: symbol sa19; levels 0-1
- BID: symbol sa23; levels 0-1
- Cytochrome C: symbol sa24; levels 0-1; fixed
- AKT: symbol sa29; levels 0-1
- BAX: symbol sa31; levels 0-1
- CASP7: symbol sa40; levels 0-1
- Apoptosis_phenotype: symbol sa41; levels 0-1
- SARS M: symbol sa42; levels 0-1; fixed
- SARS E,7a: symbol sa43; levels 0-1; fixed
- TRADD: symbol sa44; levels 0-1; fixed
- Pro-casp9: symbol sa47; levels 0-1; fixed
- SARS 3a: symbol sa48; levels 0-1; fixed
- MAPK14: symbol sa50; levels 0-1

Logical rules
- FAS/FASL_complex: level 1 if sa5 = 1; otherwise 0
   inputs: FAS (activates)
- BIM/BAD/PUMA_complex: level 1 if csa4 = 1; otherwise 0
   inputs: BCL2/BCL-XL/MCL1_complex (activates)
- Apoptosome_complex: level 1 if sa29 = 0 or sa24 = 1 and sa50 = 1; otherwise 0
   inputs: AKT (inhibits), Cytochrome C (activates), MAPK14 (activates)
   PMID 31226023
- TNFA/TNFR1_complex: level 1 if sa4 = 1; otherwise 0
   inputs: TNFR1 (activates)
- BCL2/BCL-XL/MCL1_complex: level 1 if sa43 = 1; otherwise 0
   inputs: SARS E,7a (activates)
- TRADD/FADD_complex: level 1 if sa10 = 1 and sa44 = 1 and csa1 = 1; otherwise 0
   inputs: FADD (activates), TRADD (activates), TNFA/TNFR1_complex (activates)
- FADD: level 1 if csa2 = 1; otherwise 0
   inputs: FAS/FASL_complex (activates)
- CASP8: level 1 if sa10 = 1 or csa6 = 1; otherwise 0
   inputs: FADD (activates), TRADD/FADD_complex (activates)
- CASP3: level 1 if sa14 = 1 or sa19 = 1; otherwise 0
   inputs: CASP8 (activates), CASP9 (activates)
- CASP9: level 1 if csa5 = 1 and sa29 = 0; otherwise 0
   inputs: Apoptosome_complex (activates), AKT (inhibits)
- BID: level 1 if sa14 = 1; otherwise 0
   inputs: CASP8 (activates)
- AKT: level 1 if sa42 = 0; otherwise 0
   inputs: SARS M (inhibits)
   PMID 31226023
- BAX: level 1 if (sa23 = 1 or csa3 = 1) and csa4 = 0; otherwise 0
   inputs: BID (activates), BIM/BAD/PUMA_complex (activates), BCL2/BCL-XL/MCL1_complex (inhibits)
   PMID 31226023
- CASP7: level 1 if sa19 = 1 or sa14 = 1; otherwise 0
   inputs: CASP9 (activates), CASP8 (activates)
- Apoptosis_phenotype: level 1 if sa40 = 1 or csa5 = 1; otherwise 0
   inputs: CASP7 (activates), Apoptosome_complex (activates)
- MAPK14: level 1 if sa48 = 1; otherwise 0
   inputs: SARS 3a (activates)
   PMID 31226023